A logical model

Compartments: cell; b; env

Species
- pH [env]: initial 0; levels 0-3. STATE 0:[0,4[ STATE 1:[4,7[ STATE 2:[7,+inf] STATE 3:ND
- b0778 [cell]: initial 0; levels 0-1
- b0366 [cell]: initial 0; levels 0-1
- b1899 [cell]: initial 0; levels 0-1
- b2542 [cell]: initial 0; levels 0-1
- b1992 [cell]: initial 0; levels 0-1
- b0889 [cell]: initial 0; levels 0-1
- b1476 [cell]: initial 0; levels 0-1
- b2752 [cell]: initial 0; levels 0-1
- b4139 [cell]: initial 0; levels 0-1
- b0516 [cell]: initial 0; levels 0-1
- b0723 [cell]: initial 0; levels 0-1
- R_PPM2 [b]: initial 0; levels 0-3. STATE 0:]-inf,0[ STATE 1:[0,0] STATE 2:]0,+inf[ STATE 3:ND
- M_idon__L_b [b]: initial 0; levels 0-2. STATE 0:[0,0] STATE 1:]0,+inf[ STATE 2:ND
- M_met__L_b [b]: initial 0; levels 0-2. STATE 0:[0,0] STATE 1:]0,+inf[ STATE 2:ND
- M_so4_b [b]: initial 0; levels 0-2. STATE 0:[0,0] STATE 1:]0,+inf[ STATE 2:ND
- M_mnl_b [b]: initial 0; levels 0-2. STATE 0:[0,0] STATE 1:]0,+inf[ STATE 2:ND
- b3161 [cell]: initial 0; levels 0-1
- b3428 [cell]: initial 0; levels 0-1
- b0197 [cell]: initial 0; levels 0-1
- b2541 [cell]: initial 0; levels 0-1
- M_ade_b [b]: initial 0; levels 0-2. STATE 0:[0,0] STATE 1:]0,+inf[ STATE 2:ND
- b2802 [cell]: initial 0; levels 0-1
- b3569 [cell]: initial 0; levels 0-1
- b3600 [cell]: initial 0; levels 0-1
- b1621 [cell]: initial 0; levels 0-1
- R_PGI [b]: initial 0; levels 0-3. STATE 0:]-inf,0[ STATE 1:[0,0] STATE 2:]0,+inf[ STATE 3:ND
- b1851 [cell]: initial 0; levels 0-1
- b0620 [cell]: initial 0; levels 0-1
- b2722 [cell]: initial 0; levels 0-1
- b0345 [cell]: initial 0; levels 0-1
- b3605 [cell]: initial 0; levels 0-1
- b2090 [cell]: initial 0; levels 0-1
- R_GLCpts [b]: initial 0; levels 0-3. STATE 0:]-inf,0[ STATE 1:[0,0] STATE 2:]0,+inf[ STATE 3:ND
- M_ocdca_b [b]: initial 0; levels 0-2. STATE 0:[0,0] STATE 1:]0,+inf[ STATE 2:ND
- b0003 [cell]: initial 0; levels 0-1
- b2413 [cell]: initial 0; levels 0-1
- b3418 [cell]: initial 0; levels 0-1
- b1620 [cell]: initial 0; levels 0-1
- b0512 [cell]: initial 0; levels 0-1
- b3112 [cell]: initial 0; levels 0-1
- b0997 [cell]: initial 0; levels 0-1
- b1334 [cell]: initial 0; levels 0-1
- b0313 [cell]: initial 0; levels 0-1
- b0198 [cell]: initial 0; levels 0-1
- b1850 [cell]: initial 0; levels 0-1
- b4238 [cell]: initial 0; levels 0-1
- b4032 [cell]: initial 0; levels 0-1
- M_no2_b [b]: initial 0; levels 0-2. STATE 0:[0,0] STATE 1:]0,+inf[ STATE 2:ND
- b0776 [cell]: initial 0; levels 0-1
- b0340 [cell]: initial 0; levels 0-1
- b3728 [cell]: initial 0; levels 0-1
- b4122 [cell]: initial 0; levels 0-1
- b2148 [cell]: initial 0; levels 0-1
- b2508 [cell]: initial 0; levels 0-1
- b0895 [cell]: initial 0; levels 0-1
- M_fum_b [b]: initial 0; levels 0-2. STATE 0:[0,0] STATE 1:]0,+inf[ STATE 2:ND
- M_gal_b [b]: initial 0; levels 0-2. STATE 0:[0,0] STATE 1:]0,+inf[ STATE 2:ND
- b0115 [cell]: initial 0; levels 0-1
- b2143 [cell]: initial 0; levels 0-1
- b0019 [cell]: initial 0; levels 0-1
- R_AGDC [b]: initial 0; levels 0-3. STATE 0:]-inf,0[ STATE 1:[0,0] STATE 2:]0,+inf[ STATE 3:ND
- b3669 [cell]: initial 0; levels 0-1
- b3118 [cell]: initial 0; levels 0-1
- b4079 [cell]: initial 0; levels 0-1
- b0695 [cell]: initial 0; levels 0-1
- b0595 [cell]: initial 0; levels 0-1
- b0759 [cell]: initial 0; levels 0-1
- b2719 [cell]: initial 0; levels 0-1
- R_GUI2 [b]: initial 0; levels 0-3. STATE 0:]-inf,0[ STATE 1:[0,0] STATE 2:]0,+inf[ STATE 3:ND
- b3917 [cell]: initial 0; levels 0-1
- b4390 [cell]: initial 0; levels 0-1
- M_mal__L_b [b]: initial 0; levels 0-2. STATE 0:[0,0] STATE 1:]0,+inf[ STATE 2:ND
- b3769 [cell]: initial 0; levels 0-1
- b0758 [cell]: initial 0; levels 0-1
- b1987 [cell]: initial 0; levels 0-1
- M_man_b [b]: initial 0; levels 0-2. STATE 0:[0,0] STATE 1:]0,+inf[ STATE 2:ND
- b2702 [cell]: initial 0; levels 0-1
- b0596 [cell]: initial 0; levels 0-1
- CRP_GLCN [cell]: initial 0; levels 0-1
- b3359 [cell]: initial 0; levels 0-1
- CRP_noLAC [cell]: initial 0; levels 0-1
- b2564 [cell]: initial 0; levels 0-1
- b3453 [cell]: initial 0; levels 0-1
- b3749 [cell]: initial 0; levels 0-1
- M_3hpppn_b [b]: initial 0; levels 0-2. STATE 0:[0,0] STATE 1:]0,+inf[ STATE 2:ND
- b3870 [cell]: initial 0; levels 0-1
- b0696 [cell]: initial 0; levels 0-1
- M_glyclt_b [b]: initial 0; levels 0-2. STATE 0:[0,0] STATE 1:]0,+inf[ STATE 2:ND
- b1814 [cell]: initial 0; levels 0-1
- R_SUCCt2_3 [b]: initial 0; levels 0-3. STATE 0:]-inf,0[ STATE 1:[0,0] STATE 2:]0,+inf[ STATE 3:ND
- b0993 [cell]: initial 0; levels 0-1
- b2364 [cell]: initial 0; levels 0-1
- R_MANAO [b]: initial 0; levels 0-3. STATE 0:]-inf,0[ STATE 1:[0,0] STATE 2:]0,+inf[ STATE 3:ND
- b1386 [cell]: initial 0; levels 0-1
- b3061 [cell]: initial 0; levels 0-1
- b2540 [cell]: initial 0; levels 0-1
- b3957 [cell]: initial 0; levels 0-1
- b3603 [cell]: initial 0; levels 0-1
- R_TALA [b]: initial 0; levels 0-3. STATE 0:]-inf,0[ STATE 1:[0,0] STATE 2:]0,+inf[ STATE 3:ND
- R_BIOMASS_Ecoli [b]: initial 0; levels 0-3. STATE 0:]-inf,0[ STATE 1:[0,0] STATE 2:]0,+inf[ STATE 3:ND
- M_gam_b [b]: initial 0; levels 0-2. STATE 0:[0,0] STATE 1:]0,+inf[ STATE 2:ND
- b3062 [cell]: initial 0; levels 0-1
- M_trp__L_b [b]: initial 0; levels 0-2. STATE 0:[0,0] STATE 1:]0,+inf[ STATE 2:ND
- b2723 [cell]: initial 0; levels 0-1
- b0331 [cell]: initial 0; levels 0-1
- b0683 [cell]: initial 0; levels 0-1
- b0002 [cell]: initial 0; levels 0-1
- b0063 [cell]: initial 0; levels 0-1
- M_h2o2_b [cell]: initial 0; levels 0-1
- b1385 [cell]: initial 0; levels 0-1
- b0125 [cell]: initial 0; levels 0-1
- M_lys__L_b [b]: initial 0; levels 0-2. STATE 0:[0,0] STATE 1:]0,+inf[ STATE 2:ND
- b4393 [cell]: initial 0; levels 0-1
- b0653 [cell]: initial 0; levels 0-1
- b4124 [cell]: initial 0; levels 0-1
- b0061 [cell]: initial 0; levels 0-1
- b3094 [cell]: initial 0; levels 0-1
- M_lcts_b [b]: initial 0; levels 0-2. STATE 0:[0,0] STATE 1:]0,+inf[ STATE 2:ND
- b3668 [cell]: initial 0; levels 0-1
- b3743 [cell]: initial 0; levels 0-1
- b2344 [cell]: initial 0; levels 0-1
- M_btn_b [cell]: initial 0; levels 0-1
- M_acgam_b [b]: initial 0; levels 0-2. STATE 0:[0,0] STATE 1:]0,+inf[ STATE 2:ND
- b0902 [cell]: initial 0; levels 0-1
- b2838 [cell]: initial 0; levels 0-1
- b2167 [cell]: initial 0; levels 0-1
- b2223 [cell]: initial 0; levels 0-1
- M_gln__L_b [b]: initial 0; levels 0-2. STATE 0:[0,0] STATE 1:]0,+inf[ STATE 2:ND
- b1622 [cell]: initial 0; levels 0-1
- M_lac__L_b [b]: initial 0; levels 0-2. STATE 0:[0,0] STATE 1:]0,+inf[ STATE 2:ND
- b3237 [cell]: initial 0; levels 0-1
- M_no3_b [b]: initial 0; levels 0-2. STATE 0:[0,0] STATE 1:]0,+inf[ STATE 2:ND
- b3519 [cell]: initial 0; levels 0-1
- b1323 [cell]: initial 0; levels 0-1
- b0334 [cell]: initial 0; levels 0-1
- b0754 [cell]: initial 0; levels 0-1
- M_hxan_b [b]: initial 0; levels 0-2. STATE 0:[0,0] STATE 1:]0,+inf[ STATE 2:ND
- b3973 [cell]: initial 0; levels 0-1
- b3768 [cell]: initial 0; levels 0-1
- M_pro__L_b [b]: initial 0; levels 0-2. STATE 0:[0,0] STATE 1:]0,+inf[ STATE 2:ND
- Oxidative_Stress [env]: initial 0; levels 0-1
- b2276 [cell]: initial 0; levels 0-1
- b2416 [cell]: initial 0; levels 0-1
- high_NAD [env]: initial 0; levels 0-1
- b4036 [cell]: initial 0; levels 0-1
- b0221 [cell]: initial 0; levels 0-1
- b2288 [cell]: initial 0; levels 0-1
- b2366 [cell]: initial 0; levels 0-1
- b1197 [cell]: initial 0; levels 0-1
- LBMedia [env]: initial 0; levels 0-1
- b0429 [cell]: initial 0; levels 0-1
- b3939 [cell]: initial 0; levels 0-1
- b2573 [cell]: initial 0; levels 0-1
- b3125 [cell]: initial 0; levels 0-1
- b1092 [cell]: initial 0; levels 0-1
- b3417 [cell]: initial 0; levels 0-1
- b3261 [cell]: initial 0; levels 0-1
- b0431 [cell]: initial 0; levels 0-1
- b3568 [cell]: initial 0; levels 0-1
- b2096 [cell]: initial 0; levels 0-1
- b2169 [cell]: initial 0; levels 0-1
- b0004 [cell]: initial 0; levels 0-1
- b2281 [cell]: initial 0; levels 0-1
- M_rmn_b [b]: initial 0; levels 0-2. STATE 0:[0,0] STATE 1:]0,+inf[ STATE 2:ND
- b3574 [cell]: initial 0; levels 0-1
- b2423 [cell]: initial 0; levels 0-1
- b3671 [cell]: initial 0; levels 0-1
- M_his__L_b [b]: initial 0; levels 0-2. STATE 0:[0,0] STATE 1:]0,+inf[ STATE 2:ND
- b2094 [cell]: initial 0; levels 0-1
- b0064 [cell]: initial 0; levels 0-1
- CRP_noMAL [cell]: initial 0; levels 0-1
- b2706 [cell]: initial 0; levels 0-1
- b4153 [cell]: initial 0; levels 0-1
- b2210 [cell]: initial 0; levels 0-1
- b3903 [cell]: initial 0; levels 0-1
- M_val__L_b [b]: initial 0; levels 0-2. STATE 0:[0,0] STATE 1:]0,+inf[ STATE 2:ND
- b4033 [cell]: initial 0; levels 0-1
- R_PYK [b]: initial 0; levels 0-3. STATE 0:]-inf,0[ STATE 1:[0,0] STATE 2:]0,+inf[ STATE 3:ND
- b2220 [cell]: initial 0; levels 0-1
- b2286 [cell]: initial 0; levels 0-1
- b1612 [cell]: initial 0; levels 0-1
- b1761 [cell]: initial 0; levels 0-1
- b2903 [cell]: initial 0; levels 0-1
- b0523 [cell]: initial 0; levels 0-1
- b0593 [cell]: initial 0; levels 0-1
- b4031 [cell]: initial 0; levels 0-1
- b1227 [cell]: initial 0; levels 0-1
- b0036 [cell]: initial 0; levels 0-1
- b3725 [cell]: initial 0; levels 0-1
- b3236 [cell]: initial 0; levels 0-1
- b2150 [cell]: initial 0; levels 0-1
- b1207 [cell]: initial 0; levels 0-1
- b3912 [cell]: initial 0; levels 0-1
- b1531 [cell]: initial 0; levels 0-1
- b1818 [cell]: initial 0; levels 0-1
- b2232 [cell]: initial 0; levels 0-1
- b0346 [cell]: initial 0; levels 0-1
- b0509 [cell]: initial 0; levels 0-1
- M_xyl__D_b [b]: initial 0; levels 0-2. STATE 0:[0,0] STATE 1:]0,+inf[ STATE 2:ND
- b2803 [cell]: initial 0; levels 0-1
- b3572 [cell]: initial 0; levels 0-1
- CRP_noGLC [cell]: initial 0; levels 0-1
- b0617 [cell]: initial 0; levels 0-1
- b0996 [cell]: initial 0; levels 0-1
- b4244 [cell]: initial 0; levels 0-1
- b3726 [cell]: initial 0; levels 0-1
- b3767 [cell]: initial 0; levels 0-1
- b1745 [cell]: initial 0; levels 0-1
- b3942 [cell]: initial 0; levels 0-1
- b3405 [cell]: initial 0; levels 0-1
- b1991 [cell]: initial 0; levels 0-1
- M_5dglcn_b [cell]: initial 0; levels 0-1
- b3642 [cell]: initial 0; levels 0-1
- b2415 [cell]: initial 0; levels 0-1
- R_LDH_D2 [b]: initial 0; levels 0-3. STATE 0:]-inf,0[ STATE 1:[0,0] STATE 2:]0,+inf[ STATE 3:ND
- heat_shock [env]: initial 0; levels 0-1
- b3773 [cell]: initial 0; levels 0-1
- b1275 [cell]: initial 0; levels 0-1
- b2957 [cell]: initial 0; levels 0-1
- b1221 [cell]: initial 0; levels 0-1
- b1187 [cell]: initial 0; levels 0-1
- b0775 [cell]: initial 0; levels 0-1
- b3959 [cell]: initial 0; levels 0-1
- M_melib_b [b]: initial 0; levels 0-2. STATE 0:[0,0] STATE 1:]0,+inf[ STATE 2:ND
- M_tre_b [b]: initial 0; levels 0-2. STATE 0:[0,0] STATE 1:]0,+inf[ STATE 2:ND
- b2599 [cell]: initial 0; levels 0-1
- b2980 [cell]: initial 0; levels 0-1
- R_TKT2 [b]: initial 0; levels 0-3. STATE 0:]-inf,0[ STATE 1:[0,0] STATE 2:]0,+inf[ STATE 3:ND
- M_malttr_b [b]: initial 0; levels 0-2. STATE 0:[0,0] STATE 1:]0,+inf[ STATE 2:ND
- b3212 [cell]: initial 0; levels 0-1
- b0337 [cell]: initial 0; levels 0-1
- M_gly_b [b]: initial 0; levels 0-2. STATE 0:[0,0] STATE 1:]0,+inf[ STATE 2:ND
- M_glcn_b [b]: initial 0; levels 0-2. STATE 0:[0,0] STATE 1:]0,+inf[ STATE 2:ND
- b2538 [cell]: initial 0; levels 0-1
- b2406 [cell]: initial 0; levels 0-1
- b0694 [cell]: initial 0; levels 0-1
- M_sbt__D_b [b]: initial 0; levels 0-2. STATE 0:[0,0] STATE 1:]0,+inf[ STATE 2:ND
- b0894 [cell]: initial 0; levels 0-1
- b3748 [cell]: initial 0; levels 0-1
- b3115 [cell]: initial 0; levels 0-1
- b3908 [cell]: initial 0; levels 0-1
- b2311 [cell]: initial 0; levels 0-1
- b0677 [cell]: initial 0; levels 0-1
- M_hdca_b [b]: initial 0; levels 0-2. STATE 0:[0,0] STATE 1:]0,+inf[ STATE 2:ND
- b3457 [cell]: initial 0; levels 0-1
- b2750 [cell]: initial 0; levels 0-1
- b2492 [cell]: initial 0; levels 0-1
- b0995 [cell]: initial 0; levels 0-1
- b0078 [cell]: initial 0; levels 0-1
- b4154 [cell]: initial 0; levels 0-1
- Salicylate [env]: initial 0; levels 0-1
- M_ser__D_b [b]: initial 0; levels 0-2. STATE 0:[0,0] STATE 1:]0,+inf[ STATE 2:ND
- M_k_b [b]: initial 0; levels 0-2. STATE 0:[0,1[ STATE 1:[1,+inf[ STATE 2:ND
- b2805 [cell]: initial 0; levels 0-1
- b3693 [cell]: initial 0; levels 0-1
- b3579 [cell]: initial 0; levels 0-1
- M_ser__L_b [b]: initial 0; levels 0-2. STATE 0:[0,0] STATE 1:]0,+inf[ STATE 2:ND
- b4383 [cell]: initial 0; levels 0-1
- b0522 [cell]: initial 0; levels 0-1
- b3202 [cell]: initial 0; levels 0-1
- CRP_noXYL [cell]: initial 0; levels 0-1
- b2235 [cell]: initial 0; levels 0-1
- b2500 [cell]: initial 0; levels 0-1
- b2557 [cell]: initial 0; levels 0-1
- b2994 [cell]: initial 0; levels 0-1
- b2927 [cell]: initial 0; levels 0-1
- b2551 [cell]: initial 0; levels 0-1
- b3008 [cell]: initial 0; levels 0-1
- NRI_low [cell]: initial 0; levels 0-1
- b2762 [cell]: initial 0; levels 0-1
- b0347 [cell]: initial 0; levels 0-1
- b1646 [cell]: initial 0; levels 0-1
- b0104 [cell]: initial 0; levels 0-1
- b1896 [cell]: initial 0; levels 0-1
- b0432 [cell]: initial 0; levels 0-1
- b0724 [cell]: initial 0; levels 0-1
- b4119 [cell]: initial 0; levels 0-1
- b0954 [cell]: initial 0; levels 0-1
- M_fuc__L_b [b]: initial 0; levels 0-2. STATE 0:[0,0] STATE 1:]0,+inf[ STATE 2:ND
- b0399 [cell]: initial 0; levels 0-1
- M_o2_b [b]: initial 0; levels 0-2. STATE 0:[0,0] STATE 1:]0,+inf[ STATE 2:ND
- b4090 [cell]: initial 0; levels 0-1
- b3806 [cell]: initial 0; levels 0-1
- b3952 [cell]: initial 0; levels 0-1
- b1993 [cell]: initial 0; levels 0-1
- b2800 [cell]: initial 0; levels 0-1
- M_glc__D_b [b]: initial 0; levels 0-2. STATE 0:[0,0] STATE 1:]0,+inf[ STATE 2:ND
- b1475 [cell]: initial 0; levels 0-1
- b3366 [cell]: initial 0; levels 0-1
- M_g6p_b [b]: initial 0; levels 0-2. STATE 0:[0,0] STATE 1:]0,+inf[ STATE 2:ND
- b2306 [cell]: initial 0; levels 0-1
- b4396 [cell]: initial 0; levels 0-1
- b0904 [cell]: initial 0; levels 0-1
- b1611 [cell]: initial 0; levels 0-1
- b1704 [cell]: initial 0; levels 0-1
- b0403 [cell]: initial 0; levels 0-1
- b3909 [cell]: initial 0; levels 0-1
- R_PFK [b]: initial 0; levels 0-3. STATE 0:]-inf,0[ STATE 1:[0,0] STATE 2:]0,+inf[ STATE 3:ND
- Stress [env]: initial 0; levels 0-1
- b3367 [cell]: initial 0; levels 0-1
- b3926 [cell]: initial 0; levels 0-1
- b4245 [cell]: initial 0; levels 0-1
- b0312 [cell]: initial 0; levels 0-1
- b2417 [cell]: initial 0; levels 0-1
- b4069 [cell]: initial 0; levels 0-1
- b2801 [cell]: initial 0; levels 0-1
- b4241 [cell]: initial 0; levels 0-1
- M_succ_b [b]: initial 0; levels 0-2. STATE 0:[0,0] STATE 1:]0,+inf[ STATE 2:ND
- b2243 [cell]: initial 0; levels 0-1
- M_malthx_b [b]: initial 0; levels 0-2. STATE 0:[0,0] STATE 1:]0,+inf[ STATE 2:ND
- b4240 [cell]: initial 0; levels 0-1
- M_glu__L_b [b]: initial 0; levels 0-2. STATE 0:[0,0] STATE 1:]0,+inf[ STATE 2:ND
- b2421 [cell]: initial 0; levels 0-1
- b0273 [cell]: initial 0; levels 0-1
- b4177 [cell]: initial 0; levels 0-1
- b2221 [cell]: initial 0; levels 0-1
- b2323 [cell]: initial 0; levels 0-1
- b2066 [cell]: initial 0; levels 0-1
- b0020 [cell]: initial 0; levels 0-1
- dipyridyl [env]: initial 0; levels 0-1
- b0335 [cell]: initial 0; levels 0-1
- b2537 [cell]: initial 0; levels 0-1
- b4063 [cell]: initial 0; levels 0-1
- b2964 [cell]: initial 0; levels 0-1
- b3730 [cell]: initial 0; levels 0-1
- b0124 [cell]: initial 0; levels 0-1
- b4018 [cell]: initial 0; levels 0-1
- b4116 [cell]: initial 0; levels 0-1
- b2837 [cell]: initial 0; levels 0-1
- b0583 [cell]: initial 0; levels 0-1
- R_ME1 [b]: initial 0; levels 0-3. STATE 0:]-inf,0[ STATE 1:[0,0] STATE 2:]0,+inf[ STATE 3:ND
- b2393 [cell]: initial 0; levels 0-1
- b4401 [cell]: initial 0; levels 0-1
- b0594 [cell]: initial 0; levels 0-1
- b1288 [cell]: initial 0; levels 0-1
- b3455 [cell]: initial 0; levels 0-1
- b4117 [cell]: initial 0; levels 0-1
- b0654 [cell]: initial 0; levels 0-1
- b2539 [cell]: initial 0; levels 0-1
- M_gua_b [b]: initial 0; levels 0-2. STATE 0:[0,0] STATE 1:]0,+inf[ STATE 2:ND
- b3438 [cell]: initial 0; levels 0-1
- b0333 [cell]: initial 0; levels 0-1
- b2799 [cell]: initial 0; levels 0-1
- b1702 [cell]: initial 0; levels 0-1
- b3452 [cell]: initial 0; levels 0-1
- b2808 [cell]: initial 0; levels 0-1
- b3617 [cell]: initial 0; levels 0-1
- Stringent [env]: initial 0; levels 0-1
- b4062 [cell]: initial 0; levels 0-1
- b1101 [cell]: initial 0; levels 0-1
- b1493 [cell]: initial 0; levels 0-1
- M_glyc_b [b]: initial 0; levels 0-2. STATE 0:[0,0] STATE 1:]0,+inf[ STATE 2:ND
- b2241 [cell]: initial 0; levels 0-1
- CRP_noGLCN [cell]: initial 0; levels 0-1
- b2731 [cell]: initial 0; levels 0-1
- b3567 [cell]: initial 0; levels 0-1
- b0774 [cell]: initial 0; levels 0-1
- b0972 [cell]: initial 0; levels 0-1
- b1095 [cell]: initial 0; levels 0-1
- b3114 [cell]: initial 0; levels 0-1
- b2741 [cell]: initial 0; levels 0-1
- M_thym_b [cell]: initial 0; levels 0-1
- Rich_Medium [env]: initial 0; levels 0-1
- b0112 [cell]: initial 0; levels 0-1
- b1849 [cell]: initial 0; levels 0-1
- b2425 [cell]: initial 0; levels 0-1
- b2283 [cell]: initial 0; levels 0-1
- R_ME2 [b]: initial 0; levels 0-3. STATE 0:]-inf,0[ STATE 1:[0,0] STATE 2:]0,+inf[ STATE 3:ND
- b3951 [cell]: initial 0; levels 0-1
- b2279 [cell]: initial 0; levels 0-1
- R_FBP [b]: initial 0; levels 0-3. STATE 0:]-inf,0[ STATE 1:[0,0] STATE 2:]0,+inf[ STATE 3:ND
- b2424 [cell]: initial 0; levels 0-1
- b3368 [cell]: initial 0; levels 0-1
- b0871 [cell]: initial 0; levels 0-1
- b1014 [cell]: initial 0; levels 0-1
- b3117 [cell]: initial 0; levels 0-1
- b3616 [cell]: initial 0; levels 0-1
- M_pppn_b [b]: initial 0; levels 0-2. STATE 0:[0,0] STATE 1:]0,+inf[ STATE 2:ND
- b4132 [cell]: initial 0; levels 0-1
- b3708 [cell]: initial 0; levels 0-1
- b0367 [cell]: initial 0; levels 0-1
- M_2ddglcn_b [b]: initial 0; levels 0-2. STATE 0:[0,0] STATE 1:]0,+inf[ STATE 2:ND
- b3751 [cell]: initial 0; levels 0-1
- b0721 [cell]: initial 0; levels 0-1
- b1261 [cell]: initial 0; levels 0-1
- CRP_noARAB [cell]: initial 0; levels 0-1
- b3845 [cell]: initial 0; levels 0-1
- b4120 [cell]: initial 0; levels 0-1
- b2818 [cell]: initial 0; levels 0-1
- M_leu__L_b [b]: initial 0; levels 0-2. STATE 0:[0,0] STATE 1:]0,+inf[ STATE 2:ND
- b3753 [cell]: initial 0; levels 0-1
- b0352 [cell]: initial 0; levels 0-1
- b0616 [cell]: initial 0; levels 0-1
- b4039 [cell]: initial 0; levels 0-1
- b0351 [cell]: initial 0; levels 0-1
- b2796 [cell]: initial 0; levels 0-1
- M_thr__L_b [b]: initial 0; levels 0-2. STATE 0:[0,0] STATE 1:]0,+inf[ STATE 2:ND
- b3119 [cell]: initial 0; levels 0-1
- b0040 [cell]: initial 0; levels 0-1
- b2507 [cell]: initial 0; levels 0-1
- b1623 [cell]: initial 0; levels 0-1
- b0118 [cell]: initial 0; levels 0-1
- b4034 [cell]: initial 0; levels 0-1
- b2222 [cell]: initial 0; levels 0-1
- b0514 [cell]: initial 0; levels 0-1
- b1988 [cell]: initial 0; levels 0-1
- b0697 [cell]: initial 0; levels 0-1
- b2095 [cell]: initial 0; levels 0-1
- M_galct__D_b [b]: initial 0; levels 0-2. STATE 0:[0,0] STATE 1:]0,+inf[ STATE 2:ND
- b4324 [cell]: initial 0; levels 0-1
- b3958 [cell]: initial 0; levels 0-1
- b1519 [cell]: initial 0; levels 0-1
- b2091 [cell]: initial 0; levels 0-1
- b3093 [cell]: initial 0; levels 0-1
- b2308 [cell]: initial 0; levels 0-1
- b4382 [cell]: initial 0; levels 0-1
- M_ura_b [b]: initial 0; levels 0-2. STATE 0:[0,0] STATE 1:]0,+inf[ STATE 2:ND
- b2704 [cell]: initial 0; levels 0-1
- b4267 [cell]: initial 0; levels 0-1
- b0080 [cell]: initial 0; levels 0-1
- b3458 [cell]: initial 0; levels 0-1
- b3892 [cell]: initial 0; levels 0-1
- M_ac_b [b]: initial 0; levels 0-2. STATE 0:[0,0] STATE 1:]0,+inf[ STATE 2:ND
- b0907 [cell]: initial 0; levels 0-1
- b0336 [cell]: initial 0; levels 0-1
- R_LDH_D [b]: initial 0; levels 0-3. STATE 0:]-inf,0[ STATE 1:[0,0] STATE 2:]0,+inf[ STATE 3:ND
- b2997 [cell]: initial 0; levels 0-1
- b2707 [cell]: initial 0; levels 0-1
- b0676 [cell]: initial 0; levels 0-1
- b0931 [cell]: initial 0; levels 0-1
- M_rib__D_b [b]: initial 0; levels 0-2. STATE 0:[0,0] STATE 1:]0,+inf[ STATE 2:ND
- b2938 [cell]: initial 0; levels 0-1
- M_cynt_b [b]: initial 0; levels 0-2. STATE 0:[0,0] STATE 1:]0,+inf[ STATE 2:ND
- b3601 [cell]: initial 0; levels 0-1
- b0365 [cell]: initial 0; levels 0-1
- b3961 [cell]: initial 0; levels 0-1
- b1225 [cell]: initial 0; levels 0-1
- b2087 [cell]: initial 0; levels 0-1
- b0903 [cell]: initial 0; levels 0-1
- b2414 [cell]: initial 0; levels 0-1
- M_malt_b [b]: initial 0; levels 0-2. STATE 0:[0,0] STATE 1:]0,+inf[ STATE 2:ND
- b1474 [cell]: initial 0; levels 0-1
- b0350 [cell]: initial 0; levels 0-1
- b3905 [cell]: initial 0; levels 0-1
- b0678 [cell]: initial 0; levels 0-1
- R_SUCCt2_2 [b]: initial 0; levels 0-3. STATE 0:]-inf,0[ STATE 1:[0,0] STATE 2:]0,+inf[ STATE 3:ND
- b2092 [cell]: initial 0; levels 0-1
- M_ala__D_b [b]: initial 0; levels 0-2. STATE 0:[0,0] STATE 1:]0,+inf[ STATE 2:ND
- b2763 [cell]: initial 0; levels 0-1
- b3907 [cell]: initial 0; levels 0-1
- b0722 [cell]: initial 0; levels 0-1
- b2310 [cell]: initial 0; levels 0-1
- b0400 [cell]: initial 0; levels 0-1
- b1224 [cell]: initial 0; levels 0-1
- b2703 [cell]: initial 0; levels 0-1
- b3450 [cell]: initial 0; levels 0-1
- b3750 [cell]: initial 0; levels 0-1
- b2287 [cell]: initial 0; levels 0-1
- b0343 [cell]: initial 0; levels 0-1
- b2574 [cell]: initial 0; levels 0-1
- b2282 [cell]: initial 0; levels 0-1
- NRI_hi [cell]: initial 0; levels 0-1
- M_cit_b [b]: initial 0; levels 0-2. STATE 0:[0,0] STATE 1:]0,+inf[ STATE 2:ND
- b3423 [cell]: initial 0; levels 0-1
- b3581 [cell]: initial 0; levels 0-1
- b1805 [cell]: initial 0; levels 0-1
- b4019 [cell]: initial 0; levels 0-1
- b3517 [cell]: initial 0; levels 0-1
- b4040 [cell]: initial 0; levels 0-1
- b3752 [cell]: initial 0; levels 0-1
- b3425 [cell]: initial 0; levels 0-1
- M_cys__L_b [b]: initial 0; levels 0-2. STATE 0:[0,0] STATE 1:]0,+inf[ STATE 2:ND
- b1276 [cell]: initial 0; levels 0-1
- CRP_noGLT [cell]: initial 0; levels 0-1
- b1907 [cell]: initial 0; levels 0-1
- M_asp__L_b [b]: initial 0; levels 0-2. STATE 0:[0,0] STATE 1:]0,+inf[ STATE 2:ND
- M_for_b [b]: initial 0; levels 0-2. STATE 0:[0,0] STATE 1:]0,+inf[ STATE 2:ND
- b2764 [cell]: initial 0; levels 0-1
- b4254 [cell]: initial 0; levels 0-1
- b1241 [cell]: initial 0; levels 0-1
- b2405 [cell]: initial 0; levels 0-1
- M_arab__L_b [b]: initial 0; levels 0-2. STATE 0:[0,0] STATE 1:]0,+inf[ STATE 2:ND
- b2277 [cell]: initial 0; levels 0-1
- b2943 [cell]: initial 0; levels 0-1
- b4151 [cell]: initial 0; levels 0-1
- b1658 [cell]: initial 0; levels 0-1
- b3599 [cell]: initial 0; levels 0-1
- b1264 [cell]: initial 0; levels 0-1
- b4266 [cell]: initial 0; levels 0-1
- b3575 [cell]: initial 0; levels 0-1
- b3829 [cell]: initial 0; levels 0-1
- b3365 [cell]: initial 0; levels 0-1
- b2234 [cell]: initial 0; levels 0-1
- b0757 [cell]: initial 0; levels 0-1
- b3213 [cell]: initial 0; levels 0-1
- b4321 [cell]: initial 0; levels 0-1
- b2309 [cell]: initial 0; levels 0-1
- b3774 [cell]: initial 0; levels 0-1
- b0033 [cell]: initial 0; levels 0-1
- b3940 [cell]: initial 0; levels 0-1
- b0072 [cell]: initial 0; levels 0-1
- b2479 [cell]: initial 0; levels 0-1
- b1226 [cell]: initial 0; levels 0-1
- b2705 [cell]: initial 0; levels 0-1
- M_lac__D_b [b]: initial 0; levels 0-2. STATE 0:[0,0] STATE 1:]0,+inf[ STATE 2:ND
- b2721 [cell]: initial 0; levels 0-1
- Surplus_FDP [cell]: initial 0; levels 0-1
- b4024 [cell]: initial 0; levels 0-1
- b4322 [cell]: initial 0; levels 0-1
- b3831 [cell]: initial 0; levels 0-1
- b3566 [cell]: initial 0; levels 0-1
- M_dmso_b [b]: initial 0; levels 0-2. STATE 0:[0,0] STATE 1:]0,+inf[ STATE 2:ND
- b1263 [cell]: initial 0; levels 0-1
- b2724 [cell]: initial 0; levels 0-1
- b3709 [cell]: initial 0; levels 0-1
- b4013 [cell]: initial 0; levels 0-1
- b4125 [cell]: initial 0; levels 0-1
- b0162 [cell]: initial 0; levels 0-1
- b0896 [cell]: initial 0; levels 0-1
- b0073 [cell]: initial 0; levels 0-1
- b0348 [cell]: initial 0; levels 0-1
- b0388 [cell]: initial 0; levels 0-1
- b2242 [cell]: initial 0; levels 0-1
- b2284 [cell]: initial 0; levels 0-1
- b1817 [cell]: initial 0; levels 0-1
- b3451 [cell]: initial 0; levels 0-1
- b2965 [cell]: initial 0; levels 0-1
- M_acac_b [b]: initial 0; levels 0-2. STATE 0:[0,0] STATE 1:]0,+inf[ STATE 2:ND
- M_tmao_b [b]: initial 0; levels 0-2. STATE 0:[0,0] STATE 1:]0,+inf[ STATE 2:ND
- M_chol_b [b]: initial 0; levels 0-2. STATE 0:[0,0] STATE 1:]0,+inf[ STATE 2:ND
- b3426 [cell]: initial 0; levels 0-1
- b4384 [cell]: initial 0; levels 0-1
- R_GUI1 [b]: initial 0; levels 0-3. STATE 0:]-inf,0[ STATE 1:[0,0] STATE 2:]0,+inf[ STATE 3:ND
- M_pi_b [b]: initial 0; levels 0-2. STATE 0:[0,0.000000004[ STATE 1:[0.000000004,+inf[ STATE 2:ND
- M_ttdca_b [b]: initial 0; levels 0-2. STATE 0:[0,0] STATE 1:]0,+inf[ STATE 2:ND
- M_tyr__L_b [b]: initial 0; levels 0-2. STATE 0:[0,0] STATE 1:]0,+inf[ STATE 2:ND
- b3091 [cell]: initial 0; levels 0-1
- b4152 [cell]: initial 0; levels 0-1
- b0113 [cell]: initial 0; levels 0-1
- b2151 [cell]: initial 0; levels 0-1
- b2787 [cell]: initial 0; levels 0-1
- b0034 [cell]: initial 0; levels 0-1
- b0071 [cell]: initial 0; levels 0-1
- b3526 [cell]: initial 0; levels 0-1
- b2407 [cell]: initial 0; levels 0-1
- b3869 [cell]: initial 0; levels 0-1
- b1384 [cell]: initial 0; levels 0-1
- b1898 [cell]: initial 0; levels 0-1
- b4005 [cell]: initial 0; levels 0-1
- M_ala__L_b [b]: initial 0; levels 0-2. STATE 0:[0,0] STATE 1:]0,+inf[ STATE 2:ND
- CRP_noRIB [cell]: initial 0; levels 0-1
- b3565 [cell]: initial 0; levels 0-1
- b4014 [cell]: initial 0; levels 0-1
- b2312 [cell]: initial 0; levels 0-1
- M_csn_b [b]: initial 0; levels 0-2. STATE 0:[0,0] STATE 1:]0,+inf[ STATE 2:ND
- b3460 [cell]: initial 0; levels 0-1
- b4015 [cell]: initial 0; levels 0-1
- high_osmolarity [env]: initial 0; levels 0-1
- Surplus_PYR [cell]: initial 0; levels 0-1
- M_cytd_b [b]: initial 0; levels 0-2. STATE 0:[0,0] STATE 1:]0,+inf[ STATE 2:ND
- M_tartr__L_b [b]: initial 0; levels 0-2. STATE 0:[0,0] STATE 1:]0,+inf[ STATE 2:ND
- b3128 [cell]: initial 0; levels 0-1
- b2280 [cell]: initial 0; levels 0-1
- b2097 [cell]: initial 0; levels 0-1
- b0338 [cell]: initial 0; levels 0-1
- b0507 [cell]: initial 0; levels 0-1
- CRP_noGL [cell]: initial 0; levels 0-1
- b2168 [cell]: initial 0; levels 0-1
- FadR2 [cell]: initial 0; levels 0-1
- b0180 [cell]: initial 0; levels 0-1
- b0840 [cell]: initial 0; levels 0-1
- b2797 [cell]: initial 0; levels 0-1
- b3938 [cell]: initial 0; levels 0-1
- b3846 [cell]: initial 0; levels 0-1
- CRP_noSUCC [cell]: initial 0; levels 0-1
- b0505 [cell]: initial 0; levels 0-1
- b0506 [cell]: initial 0; levels 0-1
- b1676 [cell]: initial 0; levels 0-1
- M_maltpt_b [b]: initial 0; levels 0-2. STATE 0:[0,0] STATE 1:]0,+inf[ STATE 2:ND
- b3607 [cell]: initial 0; levels 0-1
- M_galctn__D_b [b]: initial 0; levels 0-2. STATE 0:[0,0] STATE 1:]0,+inf[ STATE 2:ND
- b0052 [cell]: initial 0; levels 0-1
- b0619 [cell]: initial 0; levels 0-1
- b3456 [cell]: initial 0; levels 0-1
- b0199 [cell]: initial 0; levels 0-1
- b4131 [cell]: initial 0; levels 0-1
- M_ile__L_b [b]: initial 0; levels 0-2. STATE 0:[0,0] STATE 1:]0,+inf[ STATE 2:ND
- b3666 [cell]: initial 0; levels 0-1
- b2553 [cell]: initial 0; levels 0-1
- b0314 [cell]: initial 0; levels 0-1
- b3588 [cell]: initial 0; levels 0-1
- b0344 [cell]: initial 0; levels 0-1
- b0430 [cell]: initial 0; levels 0-1
- M_nh4_b [b]: initial 0; levels 0-3. STATE 0:[0,0] STATE 1:]0,2] STATE 2:]2,+inf[ STATE 3:ND
- b0564 [cell]: initial 0; levels 0-1
- b3583 [cell]: initial 0; levels 0-1
- b2093 [cell]: initial 0; levels 0-1
- b2499 [cell]: initial 0; levels 0-1
- b0945 [cell]: initial 0; levels 0-1
- b4089 [cell]: initial 0; levels 0-1
- b1131 [cell]: initial 0; levels 0-1
- b3670 [cell]: initial 0; levels 0-1
- M_glcr_b [b]: initial 0; levels 0-2. STATE 0:[0,0] STATE 1:]0,+inf[ STATE 2:ND
- b0428 [cell]: initial 0; levels 0-1
- b2285 [cell]: initial 0; levels 0-1
- b3437 [cell]: initial 0; levels 0-1
- R_TAGURr [b]: initial 0; levels 0-3. STATE 0:]-inf,0[ STATE 1:[0,0] STATE 2:]0,+inf[ STATE 3:ND
- b3934 [cell]: initial 0; levels 0-1
- b0655 [cell]: initial 0; levels 0-1
- b0114 [cell]: initial 0; levels 0-1
- b3828 [cell]: initial 0; levels 0-1
- b1744 [cell]: initial 0; levels 0-1
- b3111 [cell]: initial 0; levels 0-1
- b0679 [cell]: initial 0; levels 0-1
- b0652 [cell]: initial 0; levels 0-1
- b2601 [cell]: initial 0; levels 0-1
- M_galt_b [b]: initial 0; levels 0-2. STATE 0:[0,0] STATE 1:]0,+inf[ STATE 2:ND

This is covert2004 (SBML model, repository kthuillier/regulated-metabolic-models). (part 1 of 4)